dihydrofolate synthase
Rhea reaction RHEA:23584

Enzyme classification: EC 6.3.2.12, dihydrofolate synthase
Equation: 7,8-dihydropteroate + L-glutamate + ATP = 7,8-dihydrofolate + ADP + phosphate + H(+)
Participants:
- 7,8-dihydropteroate: CHEBI:17839; formula C14H13N6O3, charge -1; SMILES Nc1nc2c(c(=O)[nH]1)N=C(CNc1ccc(C(=O)[O-])cc1)CN2
- L-glutamate [L-glutamate(1−)]: CHEBI:29985; formula C5H8NO4, charge -1; SMILES [NH3+][C@@H](CCC(=O)[O-])C(=O)[O-]
- ATP [ATP(4−)]: CHEBI:30616; formula C10H12N5O13P3, charge -4; SMILES Nc1ncnc2c1ncn2[C@@H]1O[C@H](COP(=O)([O-])OP(=O)([O-])OP(=O)([O-])[O-])[C@@H](O)[C@H]1O
- 7,8-dihydrofolate [dihydrofolate(2−)]: CHEBI:57451; formula C19H19N7O6, charge -2; SMILES Nc1nc2c(c(=O)[nH]1)N=C(CNc1ccc(C(=O)N[C@@H](CCC(=O)[O-])C(=O)[O-])cc1)CN2
- ADP [ADP(3−)]: CHEBI:456216; formula C10H12N5O10P2, charge -3; SMILES Nc1ncnc2c1ncn2[C@@H]1O[C@H](COP(=O)([O-])OP(=O)([O-])[O-])[C@@H](O)[C@H]1O
- phosphate [hydrogenphosphate]: CHEBI:43474; formula HO4P, charge -2; SMILES O=P([O-])([O-])O
- H(+) [hydron]: CHEBI:15378; formula H, charge 1; SMILES [H+]
Reaction SMILES (left to right): NC1=NC2=C(N=C(CNC3=CC=C(C(=O)[O-])C=C3)CN2)C(=O)N1.[NH3+][C@@H](CCC(=O)[O-])C(=O)[O-].NC1=NC=NC2=C1N=CN2[C@@H]1O[C@H](COP(=O)([O-])OP(=O)([O-])OP(=O)([O-])[O-])[C@@H](O)[C@H]1O>>NC1=NC2=C(N=C(CNC3=CC=C(C(=O)N[C@@H](CCC(=O)[O-])C(=O)[O-])C=C3)CN2)C(=O)N1.NC1=NC=NC2=C1N=CN2[C@@H]1O[C@H](COP(=O)([O-])OP(=O)([O-])[O-])[C@@H](O)[C@H]1O.O=P([O-])([O-])O.[H+]
Status: approved, chemically balanced.
Gene Ontology function: GO:0008841 dihydrofolate synthase activity
Cross-references: EcoCyc DIHYDROFOLATESYNTH-RXN; MetaCyc DIHYDROFOLATESYNTH-RXN; KEGG R02237

Enzymes curated in Swiss-Prot (10 proteins, 10 organisms):
- Arabidopsis thaliana (Mouse-ear cress): DHFS, Dihydrofolate synthetase (F4JYE9; experimental; PMID:11752472)
- Escherichia coli (strain K12): folC, Dihydrofolate synthase/folylpolyglutamate synthase (P08192; experimental; PMID:18232714, PMID:1989505, PMID:2985605)
- Mycobacterium tuberculosis (strain ATCC 25618 / H37Rv): folC, Dihydrofolate synthase/folylpolyglutamate synthase (I6Y0R5; experimental; PMID:23118010, PMID:24366731)
- Bacillus subtilis (strain 168): folC, Dihydrofolate synthase/folylpolyglutamate synthase (Q05865; by similarity)
- Buchnera aphidicola subsp. Acyrthosiphon pisum (strain APS) (Acyrthosiphon pisum symbiotic bacterium): folC, Dihydrofolate synthase/folylpolyglutamate synthase (P57265; by similarity)
- Buchnera aphidicola subsp. Baizongia pistaciae (strain Bp): folC, Dihydrofolate synthase/folylpolyglutamate synthase (Q89AT2; by similarity)
- Buchnera aphidicola subsp. Schizaphis graminum (strain Sg): folC, Dihydrofolate synthase/folylpolyglutamate synthase (Q8K9X3; by similarity)
- Haemophilus influenzae (strain ATCC 51907 / DSM 11121 / KW20 / Rd): folC, Dihydrofolate synthase/folylpolyglutamate synthase (P43775; by similarity)
- Saccharomyces cerevisiae (strain ATCC 204508 / S288c) (Baker's yeast): FOL3, Dihydrofolate synthetase (Q12676; physiological direction left-to-right; curator inference; PMID:11731153)
- Schizosaccharomyces pombe (strain 972 / ATCC 24843) (Fission yeast): fol3, Probable dihydrofolate synthetase (Q9UTD0)

Literature: PMID:10799479, PMID:9190084, PMID:11752472, PMID:14114858, PMID:2985605
